Possible Homo sapiens genes, matched automatically to the figure's text: CTNNB1, APC, RHOA, NLK, LRP6, LRP5, SFRP5
Possible Mus musculus genes, matched automatically to the figure's text: Ctnnb1, Apc, Rhoa, Rac1, Nlk, Lrp6, Lrp5, Sfrp5, Ce2

Caption: A signaling map and mechanistic map of the Sfrp5/Wnt signaling pathway in ASCVD. (A) The signaling map of the Wnt signaling pathway. Wnt ligands signal through 3 major pathways. In the canonical Wnt/β-catenin (pathway A), certain Wnts interact with specific Fzs in complex with LRP5/6 to activate the pivotal protein Dvl. Dvl inhibits phosphorylation of cytoplasmic β-catenin by a complex including glycogen synthase kinase-3β, adenomatous polyposis coli protein, and axin. In its nonphosphorylated state, β-catenin is no longer targeted for degradation. The accumulation of β-catenin (transferring from the cytoplasm to the nucleus) commits to the transcription of the target genes in the downstream (such as PPAR-γ, C/EBPα, VEGF, T cell factor-4, and BMP2) via the T cell factor/lymphoid enhancer factor promotor. In the noncanonical Wnt/Ca2+ (pathway B), Wnt signals through Fz, again in the absence of LRP5/6, activate G-protein and phospholipase C and lead to raised intracellular Ca2+levels and activation of PKC. The activation of PKC commits to the transcription of the target genes in the downstream (such as IL-6, IL-4, and fibronectin) via the nuclear factor of activated T cells promotor. In turn, Ca2+-dependent calmodulin kinase is activated and represses the activation of β-catenin. In the noncanonical Wnt/JNK (pathway C): Wnt binds to Frizzled receptors on the surface of cells and subsequently delivers signals into the cells to activate the downstream GTPase Rho and JNK, thus participating in the cytoskeleton and regulation of downstream genes via AP-1 promotor (such as tumor necrosis factor-α, monocyte chemotactic protein-1, and IL-6). (B) The mechanistic of physiological and pathological effect of the Wnt signaling pathway in ASCVD. The activation of Wnt signaling pathway could result in neovascularization, vulnerable plaque, myocardial healing, vascular calcification, obesity, dyslipidemia, insulin resistance, inflammation, myocardial remodeling, and myocardial fibrosis and then lead to AS and CVD. Sfrp5 is capable of preventing the binding of Wnt and Frizzled proteins through its combination with Wnt protein, thus blockading the Wnt signaling, inhibiting the transcription of the target genes in the downstream and cytoskeleton. In addition, Sfrp5 has the ability to repress the JNK signaling via its combination with Wnt5a; as a result, it plays a protective effect against AS and ASCVD. VEGF, vascular endothelial growth factor; PKC, protein kinase C; ASCVD, atherosclerotic cardiovascular disease; IL, interleukin; Sfrp, secreted frizzled-related protein; LRP5/6, lipoprotein receptor-related protein 5/6; Dvl, Disheveled; JNK, Jun N-terminal kinase; AS, atherosclerosis. Color images are available online.
Paper: Sfrp5/Wnt Pathway: A Protective Regulatory System in Atherosclerotic Cardiovascular Disease. Shan Tong, et al. J Interferon Cytokine Res. 2019 Aug 1;39(8):472-482. PMC6660834, F1
Pathway figure: Sfrp5/Wnt Pathway: A Protective Regulatory System in Atherosclerotic Cardiovascular Disease
